Relations of Homo sapiens PRCC in Comparative Toxicogenomics Database, through Pathway Commons
Gene-to-gene relations here were derived automatically, often by joining two papers through a shared chemical. They need not mean that one gene acts on the other.

PRCC has its expression controlled by NOG [PMID 27188386]; PPARA [PMID 19710929].
PRCC has its state changed by ABCC1 [PMID 12018890, 23052202, 26598702]; AQP9 [PMID 15336539, 16968895, 19100828, 23563754, 25953102, 26598702]; CSF3 [PMID 22940758, 26598702]; SLC2A1 [PMID 17064664, 26598702].
PRCC is affected by Arsenic Trioxide [PMID 26598702]; FR900359 [PMID 37730182]; Resveratrol [PMID 23557933]; aflatoxin B1 [PMID 30157460]; bisphenol A [PMID 31601247]; cadmium atom [PMID 35301059]; caffeine [PMID 35688186]; dicrotophos [PMID 28302478]; dorsomorphin [PMID 27188386]; doxorubicin [PMID 29803840]; fulvestrant [PMID 31601247]; genistein [PMID 16705744]; ketoconazole [PMID 36621641]; leflunomide [PMID 28988120]; methylmercury chloride [PMID 26272509, 27188386]; pirinixic acid [PMID 19710929]; quercetin [PMID 35688186]; urethane [PMID 28818685]; valproic acid [PMID 23179753].